Reaction: D-Glucosaminylphosphatidylinositol = DIACYLGLYCEROL + 6-(alpha-D-glucosaminyl)-1D-myo-inositol 1,2-cyclic phosphate
Mass and charge balanced.
Compounds:
- D-Glucosaminylphosphatidylinositol (MNXM1103957; seedM:cpd12500), C17H28NO17P*2, charge 0, SMILES [*]C(=O)OC[C@H](COP(=O)([O-])O[C@@H]1[C@H](O)[C@H](O)[C@@H](O)[C@H](O)[C@H]1O[C@H]1O[C@H](CO)[C@@H](O)[C@H](O)[C@H]1[NH3+])OC([*])=O
- DIACYLGLYCEROL (MNXM1108365; seedM:cpd26855), C5H6O5*2, charge 0, SMILES [*]C(=O)OCC(CO)OC([*])=O
- 6-(alpha-D-glucosaminyl)-1D-myo-inositol 1,2-cyclic phosphate (MNXM1371735; chebi:58891), C12H22NO12P, charge 0, SMILES [NH3+][C@H]1[C@@H](O[C@@H]2[C@@H](O)[C@H](O)[C@@H](O)[C@H]3OP(=O)([O-])O[C@H]32)O[C@H](CO)[C@@H](O)[C@@H]1O

The same reaction in each source database:
- ModelSEED: D-Glucosaminylphosphatidylinositol = 6-(alpha-D-Glucosaminyl)-1D-myo-inositol 1,2-cyclic phosphate + DIACYLGLYCEROL

Names: glycosylphosphatidylinositol diacylglycerol-lyase; (glycosyl)phosphatidylinositol-specific phospholipase C; 3.1.4.47-RXN.c; 6-(alpha-D-glucosaminyl)-1-phosphatidyl-1D-myo-inositol 1,2-diacyl-sn-glycerol-lyase [6-(alpha-D-glucosaminyl)-1D-myo-inositol 1,2-cyclic phosphate-forming]; 6-(alpha-D-glucosaminyl)-1-phosphatidyl-1D-myo-inositol diacylglycerol-lyase (1,2-cyclic-phosphate-forming); GPI-PLC; GPI-specific phospholipase C; VSG-lipase; glycosyl inositol phospholipid anchor-hydrolyzing enzyme; glycosylphosphatidylinositol-phospholipase C; glycosylphosphatidylinositol-specific phospholipase C; variant-surface-glycoprotein phospholipase C
EC numbers: 4.6.1.14 (glycosylphosphatidylinositol diacylglycerol-lyase)
Source identifiers: ModelSEED rxn17876
MetaNetX MNXR174296
